Organism: Homo sapiens

Regulation collected from pathway and interaction resources:
- E2F4 (Transcription factor E2F4) regulates transcription of [this gene product] [HTRIdb; PMID 17531812]

Intercellular roles and location: intracellular

Target: ZFTRAF1
Identifier: P0DTL6
Protein name: Zinc finger TRAF-type-containing protein 1